Pathway figure: Expression and Role of Heparan Sulfated Proteoglycans in Pancreatic Cancer
Paper: Expression and Role of Heparan Sulfated Proteoglycans in Pancreatic Cancer. Simone Furini, et al. Front Oncol. 2021;11:695858. PMC8267412, F2
Possible Homo sapiens genes, matched automatically to the figure's text: WNT3A, GPC5, MIR4295, CTNNB1
Possible Mus musculus genes, matched automatically to the figure's text: Wnt3a, Gpc5, Ctnnb1

Caption: (A) GPC5 competes with Frizzled for the binding with Wnt3a, thus Wnt/β−catenin pathway is not activated. (B) Down regulation of GPC5 by miR-4295 determines increased activation of Wnt signaling that ends in more aggressive phenotype ().
